Multiple changes in gene expression influence KRAS activity, the KRAS downstream pathway and cell growth occur during development of a “mature” PDAC cell
Roles for KRAS in Pancreatic Tumor Development and Progression. Marina Pasca di Magliano, et al. Gastroenterology. ;144(6):1220-1229. PMC3902845, Figure 2

Multiple changes in gene expression influence KRAS activity, the KRAS downstream pathway and cell growth occur during development of a “mature” PDAC cell. RAS activity is still affected by upstream factors, but this component might be less important in the presence of a mutant form of KRAS. The downstream effectors of KRAS are highly activated and might eventually become independent of KRAS. Finally, expression of several regulators of cell cycle are altered in cancer cells; the cyclins listed in the figure are all expressed at levels exceeding those of normal pancreatic cells.

Candidate Homo sapiens genes, from OCR of the figure and alias matching: EGFR, TGFA, EGF
